EC 2.4.1.225: N-acetylglucosaminyl-proteoglycan 4-beta-glucuronosyltransferase (BRENDA) (part 1 of 2)
Reaction: UDP-alpha-D-glucuronate + N-acetyl-alpha-D-glucosaminyl-(1->4)-beta-D-glucuronosyl-proteoglycan = UDP + beta-D-glucuronosyl-(1->4)-N-acetyl-alpha-D-glucosaminyl-(1->4)-beta-D-glucuronosyl-proteoglycan
Class: Transferases > Glycosyltransferases > Hexosyltransferases
Synonyms: diphosphoglucuronate:oligosaccharide uridine glucuronosyltransferase, exostosin, exostosin-1, exostosin-2, Exostosin1, Exostosin2, exotose-2, EXT-1, EXT-2, EXT-3, EXT1, EXT2, EXTL3, extosin, gene EXTL1 glycosyltransferase, gene EXTL2 glycosyltransferase, glucuronic acid/N-acetylglucosamine co-polymerase-1, glucuronosyltransferase, heparan glucuronosyltransferase II, heparan sulfate co-polymerase, heparan sulfate glucuronosyltransferase, heparan sulfate synthesis enzyme, N-acetylglucosaminylproteoglycan beta-1,4-glucuronosyltransferase, RIB-1, RIB-2, sister of tout velu, sister of tout-velu, sotv, tout velu, tout-velu, ttv, UDP-glucuronate:oligosaccharide
KEGG pathways: Glycosaminoglycan biosynthesis - heparan sulfate / heparin
MetaCyc pathways: heparan sulfate biosynthesis

Protein in Homo sapiens: studied in [Wuyts 2000, Hecht 2005, Dasgupta 2007, Roberts 2008, Busse 2007]; recombinant enzymes EXT1 and EXT2 lacking transmembrane domains [Busse 2003]; enzyme EXT1, EXT2 constructs from Bos taurus [McCormick 2000]; EXT1 (Q16394), EXT2 (Q93063) [Nadanaka 2008a, Hameetman 2007, Sembajwe 2018, Ushakov 2017]; Ext2 (P70428), EXT1 (Q16394), EXT2 (Q93063) (Ext2 (P70428): gene ext2; EXT1 (Q16394): gene EXT1; EXT2 (Q93063): gene ext2) [Mooij 2014]; EXT2 (Q93063) (Mennonite population, gene EXT2) [Farhan 2015]; EXT1 (Q16394) [Kero 2018, Wang 2019]
Substrates and products in Homo sapiens: EXT1 has both GlcNAc transferase activity of EC 2.4.1.224 and GlcA transferase activity of EC 2.4.1.225, EXT2 only has low activity of EC 2.4.1.225, coexpression of EXT1 and EXT2 yields high activity of EC 2.4.1.225 and low activity of EC 2.4.1.224 [Busse 2003]; formation of homo- and heterooligomeric complexes of EXT1 and EXT2, heterooligomeric complexes have substantially higher glycosyltransferase activity than EXT1 or EXT2 has alone [McCormick 2000]; UDP-N-acetyl-D-glucosamine + alpha-D-glucuronosyl-(1-4)-N-acetylglucoside -> UDP + alpha-N-acetyl-D-glucosaminyl-alpha-D-glucuronosyl-(1-4)-N-acetylglucoside [McCormick 2000]; UDP-alpha-D-glucuronate + N-acetyl-alpha-D-glucosaminyl-(1-4)-beta-D-glucuronosyl-proteoglycan -> UDP + beta-glucuronosyl-(1-4)-N-acetyl-alpha-D-glucosaminyl-(1-4)-beta-D-glucuronosyl-proteoglycan [Dasgupta 2007, Nadanaka 2008a, Busse 2007, Hameetman 2007]
Function in Homo sapiens: malfunction (effect of heterozygous mutations in heparan sulfate elongation genes EXT1 and EXT2 on endothelial function in vitro as well as in vivo, phenotype, overview) [Mooij 2014]; malfunction (effect of heterozygous mutations in heparan sulfate elongation genes EXT1 and EXT2 on endothelial function in vitro as well as in vivo. Silencing of microvascular endothelial cell EXT1 and EXT2 under flow led to significant upregulation of endothelial nitric oxide synthesis and phospho-endothelial nitric oxide synthesis protein expression. Brachial artery flow-mediated dilation is significantly increased in hereditary multiple exostoses (HME) patients. In humans, heterozygous loss of function mutation in EXT1 and EXT2 are known to be involved in the development of HME syndrome, a disorder associated with bony tumor formation. In these humans, the loss-of-function mutations lead to alterations in the structure of tissue and plasma heparan sulfate composition, phenotype, overview) [Mooij 2014]; malfunction (effect of heterozygous mutations in heparan sulfate elongation genes EXT1 and EXT2 on endothelial function in vitro as well as in vivo. Silencing of microvascular endothelial cell EXT1 and EXT2 under flow led to significant upregulation of endothelial nitric oxide synthesis and phospho-endothelial nitric oxide synthesis protein expression. Brachial artery flow-mediated dilation is significantly increased in hereditary multiple exostoses patients. In humans, heterozygous loss of function mutation in EXT1 and EXT2 are known to be involved in the development of HME syndrome, a disorder associated with bony tumor formation. In these humans, the loss-of-function mutations lead to alterations in the structure of tissue and plasma heparan sulfate composition, phenotype, overview) [Mooij 2014]; physiological function (heparan sulfate elongation genes EXT1 and EXT2 are involved in heparan sulfate elongation and in maintaining endothelial homeostasis, presumably via increased nitric oxide bioavailability) [Mooij 2014]; malfunction phenotype of four patients showing clinical seizures-scoliosis-macrocephaly syndrome with seizures and macrocephaly due to decreased EXT2 expression and mutations M87R and R95C. SSM syndrome is characterised by seizures, intellectual disability, hypotonia, scoliosis, macrocephaly, hypertelorism and renal dysfunction. Phenotype, overview [Farhan 2015]; metabolism (the enzymes is involved in heparan sulfate biosynthesis. EXT1, NDST1, and NDST2 differentially regulate heparan sulfate biosynthesis in human tooth germ) [Kero 2018]
Function in Homo sapiens: physiological function (the enzyme is involved in heparan sulfate biosynthesis) [Ushakov 2017]; malfunction Ext1 knock-down reduces heparan sulfate, and increases chondrogenic markers and proteoglycan accumulation. Ext1 knock-down reduces active Wnt/beta-catenin signaling [Wang 2019]; physiological function the enzyme is required for heparan sulfate chain elongation in heparan sulfate-proteoglycan biosynthesis. EXT1 affects chondrogenic differentiation of precursor cells, in part via changes in the activity of Wnt/beta-catenin signaling. Wnt/beta-catenin signaling controls Ext1 expression, suggesting a regulatory loop between EXT1 and Wnt/beta-catenin signaling during chondrogenesis [Wang 2019]
Expression in Homo sapiens: down-regulated (EXT1 is significantly decreased in MCF7 cells compared with the non-tumorigenic MCF10A cells, while no significant difference is observed between the two triple-negative cell lines, MDA-MB-231 and HCC38, and the ER- and PR-positive MCF10A cells) [Sembajwe 2018]; down-regulated (the expression of EXT2 is reduced in all cancer cell lines) [Sembajwe 2018]; up-regulated (EXT2 is down-regulated in MDA-MB-231 and HCC38 epithelial breast carcinoma cell lines) [Sembajwe 2018]; down-regulated (the overall transcriptional activity of the main heparan sulfate biosynthesis-involved genes (EXT1, EXT2, NDST1,NDST2, GLCE, HS2ST1, HS3ST1, HS3ST2, HS6ST1, HS6ST2, SULF1, SULF2, HPSE) is decreased by 1.5-2fold in Grade II-III glioma (p < 0.01) and by 3-fold in Grade IV glioma (glioblastoma multiforme, GBM) (p < 0.05), as compared with the para-tumourous tissue) [Ushakov 2017]
Localisation in Homo sapiens: endoplasmic reticulum (transmembrane glycoprotein) [McCormick 2000]; Golgi apparatus (transmembrane glycoprotein) [McCormick 2000]; Golgi apparatus [Hameetman 2007]; cytoplasm [Kero 2018]
Source tissue in Homo sapiens: HeLa cell (enzyme EXT1) [McCormick 2000]; chondrocyte (loss of one copy of either the EXT1 or EXT2 gene product compromises the perichondrial chondrocytes ability to differentiate normally and to survive in a differentiated state in vitro) [Hecht 2005]; chondrosarcoma cell (peripheral chondrosarcoma) [Hameetman 2007]; osteochondroma cell [Hameetman 2007]; arteriole [Mooij 2014]; artery [Mooij 2014]; endothelium [Mooij 2014]; fibroblast skin-derived [Farhan 2015]; breast cancer cell line [Sembajwe 2018]; HCC-38 cell [Sembajwe 2018]; MCF-10A cell [Sembajwe 2018]; MDA-MB-231 cell [Sembajwe 2018]; tooth germ (EXT1, NDST1, and NDST2 differentially regulate heparan sulfate biosynthesis in human tooth germ) [Kero 2018]; glioma cell [Ushakov 2017]; ATDC-5 cell [Wang 2019]; chondrocyte articular chondrocyte [Wang 2019]
Post-translational modification in Homo sapiens: glycoprotein [McCormick 2000]
Variants in Homo sapiens: Y419X (the EXT2 mutation results in a truncated protein) [Busse 2007]; medicine (the mutation status of patients with multiple osteochondromas correlates with decreased EXT1 or EXT2 expression, loss of EXT expression disrupts the function of the EXT1/2 complex in heparan sulfate proteoglycan biosynthesis, resulting in the intracellular accumulation of heparan sulfate proteoglycan core proteins in tumo tissues) [Hameetman 2007]; C333R (naturally occuring mutation in hereditary multiple exostoses syndrome) [Mooij 2014]; L462W (naturally occuring mutation in hereditary multiple exostoses syndrome) [Mooij 2014]; L46F (naturally occuring mutation in hereditary multiple exostoses syndrome) [Mooij 2014]; generation of Ext2+/- mice, endothelial glycocalyx and maximal arteriolar dilatation are significantly altered in Ext2+/- mice compared to wild-type littermates [Mooij 2014]; in vitro EXT1 silencing, suppressed with siRNA, in microvascular endothelial cells under laminar flow [Mooij 2014]; in vitro EXT2 silencing, suppressed with siRNA, in microvascular endothelial cells under laminar flow [Mooij 2014]; N288K (naturally occuring mutation in hereditary multiple exostoses syndrome) [Mooij 2014]; R227D (naturally occuring mutation in hereditary multiple exostoses syndrome) [Mooij 2014]; R340H (naturally occuring mutation in hereditary multiple exostoses syndrome) [Mooij 2014]; S344F (naturally occuring mutation in hereditary multiple exostoses syndrome) [Mooij 2014]; S478L (naturally occuring mutation in hereditary multiple exostoses syndrome) [Mooij 2014]; V68G (naturally occuring mutation in hereditary multiple exostoses syndrome) [Mooij 2014]; M87R naturally occuring mutation from a patient with clinical seizures-scoliosis-macrocephaly syndrome [Farhan 2015]; R95C naturally occuring mutation from a patient with clinical seizures-scoliosis-macrocephaly syndrome [Farhan 2015]
Subunits in Homo sapiens: dimer (2 * 80000, EXT1, calculated, 1 * 80000 + 1 * 80000, EXT1/EXT2 heterodimer, calculated) [Busse 2003]; monomer (80000, EXT2, calculated) [Busse 2003]; formation of homo- and heterooligomeric complexes of EXT1 and EXT2, heterooligomeric complexes have substantially higher glycosyltransferase activity than EXT1 or EXT2 has alone [McCormick 2000]
Molecular weight in Homo sapiens: 80000 Da (EXT2, gel filtration) [Busse 2003]; 160000 Da (EXT1, and coexpressed EXT1/EXT2, gel filtration) [Busse 2003]
pI in Homo sapiens: 6 (EXT2, calculated) [Busse 2003]; 7.5 (heterodimer EXT1/EXT2, calculated) [Busse 2003]; 9 (EXT1, calculated) [Busse 2003]
Cloning in Homo sapiens: expressed in Drosophila melanogaster [Dasgupta 2007]; expressed in HEK-293 cells [Busse 2007]; gene EXT2, genotyping, autozygosity mapping [Farhan 2015]
Application in Homo sapiens: medicine analysis of enzyme mutations in patients with hereditary multiple exostoses, mutation spectrum [Wuyts 2000]; medicine (there is deficiency of heparan sulfate and perlecan, together with accumulation of collagens in the matrix of EXT1-associated osteosarcomas) [Roberts 2008]
Names used in Homo sapiens: EXT1 [Dasgupta 2007, Hameetman 2007, Sembajwe 2018, Kero 2018, Ushakov 2017, Wang 2019]; exostosin-1 [Roberts 2008, Hameetman 2007, Mooij 2014, Wang 2019]; EXT-1 [Roberts 2008]; EXT-1 (isozyme) [Nadanaka 2008a]; EXT-2 (isozyme) [Nadanaka 2008a]; EXT-3 (isozyme) [Nadanaka 2008a]; exostosin [Busse 2007]; EXT1 (EXT1 and EXT2 form a Golgi-located hetero-oligomeric complex that catalyzes the chain elongation step in heparan sulfate biosynthesis) [Busse 2007]; EXT2 (EXT1 and EXT2 form a Golgi-located hetero-oligomeric complex that catalyzes the chain elongation step in heparan sulfate biosynthesis) [Busse 2007]; EXTL3 (the EXTL proteins exhibit overlapping glycosyltransferase activities in vitro, so it is not apparent what reactions they catalyze in vivo) [Busse 2007]; exostosin-2 [Hameetman 2007, Mooij 2014]; EXT2 [Hameetman 2007, Farhan 2015, Sembajwe 2018, Ushakov 2017]; heparan sulfate synthesis enzyme [Farhan 2015]
Organism in Homo sapiens: enzymes EXT1 and EXT2 [Wuyts 2000]

Protein in Mus musculus: studied in [Lidholt 1994, Garner 2008, Osterholm 2009, Presto 2008]; Ext1 (P97464) [Nadanaka 2008b]; gene sext1 and ext2 [Wang 2013]; Ext1 (P97464) (gene EXT1) [Huegel 2013, Mooij 2014, Zhang 2015]
Natural substrates and products in Mus musculus: UDP-alpha-D-glucuronate + N-acetyl-alpha-D-glucosaminyl-(1-4)-beta-D-glucuronosyl-proteoglycan -> UDP + beta-glucuronosyl-(1-4)-N-acetyl-alpha-D-glucosaminyl-(1-4)-beta-D-glucuronosyl-proteoglycan [Lidholt 1994]; the Ext1/Ext2 complex possesses higher glycosyltransferase activity than Ext1 or Ext2 alone [Wang 2013]
Substrates and products in Mus musculus: UDP-alpha-D-glucuronate + N-acetyl-alpha-D-glucosaminyl-(1-4)-beta-D-glucuronosyl-proteoglycan -> UDP + beta-glucuronosyl-(1-4)-N-acetyl-alpha-D-glucosaminyl-(1-4)-beta-D-glucuronosyl-proteoglycan [Nadanaka 2008b]
Function in Mus musculus: malfunction (slight change in the number of developing B cells in B-cell Ext1-deficient mice, but alteration does not cause a change in antibody production) [Garner 2008]; malfunction (EXT1 influences fibroblast matrix interactions. Essential role of EXT1 in providing specific binding sites for growth factors and extracellular matrix proteins. Phosphorylation of ERK1/2 in response to FGF2 stimulation is markedly decreased in the Ext1 mutant fibroblasts, whereas neither PDGF-BB nor FGF10 signaling is significantly affected. Ext1 mutants display reduced ability to attach to collagen I and to contract collagen lattices. Reintroduction of Ext1 in Ext1 mutant fibroblasts rescues heparan sulfate chain length, FGF2 signaling, and the ability of the fibroblasts to contract collagen) [Osterholm 2009]; physiological function (the level of expression of EXT1 and EXT2 affects the amount of glucosaminyl N-deacetylase/N-sulfotransferase 1 (NDST1) present in the cell, which, in turn, greatly influences heparan sulfate structure. Overexpression of EXT2 in HEK 293 cells enhances NDST1 expression, increases NDST1 N-glycosylation, and results in elevated heparan sulfate sulfation, overexpression of EXT1 has opposite effects. Heart tissue from transgenic mice overexpressing EXT2 shows increased NDST activity. NDST1 interacts with EXT2, NDST1 may compete with EXT1 for binding to EXT2) [Presto 2008]; malfunction (a reduction in either Ext1 or Ext2 can cause a reduction in heparan sulfate biosynthesis, overview. Suppression of Ext1 by siRNA in FBJ-S1 cells results in the decreased expression of heparan sulfate and enhanced motility) [Wang 2013]; physiological function (Ext1 and Ext2 are tumor suppressors. In the biosynthesis of heparan sulfate, after the attachment of a GlcNAc residue to GlcA-Gal-Gal-Xyl, Ext1 and Ext2 catalyze the subsequent elongation of glycosaminoglycans by alternately adding GlcA and GlcNAc to the end of the growing chain. Involvement of Ext1 and heparanase in migration of FBJ osteosarcoma cells, overview) [Wang 2013]; malfunction ectopic cartilage forms in Ext1-deficient mouse embryo long bones, phenotype overview. perichondrium phenotype and border function regulation is deregulated in hereditary multiple exostoses. Ext1 deficiency stimulates cartilage formation [Huegel 2013]; physiological function perichondrium phenotype and border function are deranged by Ext1 and heparan sulfate in developing long bones, and in ectopic cartilage formation [Huegel 2013]
Function in Mus musculus: malfunction (effect of heterozygous mutations in heparan sulfate elongation genes EXT1 and EXT2 on endothelial function in vitro as well as in vivo, phenotype, overview) [Mooij 2014]; physiological function (heparan sulfate elongation genes EXT1 and EXT2 are involved in heparan sulfate elongation and in maintaining endothelial homeostasis, presumably via increased nitric oxide bioavailability) [Mooij 2014]; malfunction (deletion of Ext1 in the mesoderm induces a cardiac phenotype similar to that of a mutant with conditional deletion of UDP-glucose dehydrogenase, a key enzyme responsible for synthesis of all glycosaminoglycans. The outflow tract defect in conditional Ext1 knockout (Ext1f/f:Mesp1Cre) mice is attributable to the reduced contribution of second heart field and neural crest cells. Ext1 deletion leads to downregulation of FGF signaling in the pharyngeal mesoderm. Exogenous FGF8 ameliorates the defects in the outflow tract and pharyngeal explants. Phenotype, detailed overview) [Zhang 2015]; metabolism (Exostosin glycosyltransferases exclusively catalyze heparan sulfate polymerization. Heparan sulfate/heparin, chondroitin sulfate, dermatan sulfate, and keratan sulfate form glycosaminoglycans, long linear polysaccharide chains consisting of repeat disaccharide units. Glycosaminoglycans are the major components of the extracellular matrix and play critical roles in regulating transport and signaling of numerous growth factors during embryonic development) [Zhang 2015]; physiological function (Ext1 is a glycosyltransferase responsible for heparan sulfate synthesis. Function of Ext1 in heart development, overview. Ext1 expression in second heart field and neural crest cells is required for outflow tract remodeling. Ext1 is crucial for outflow tract formation in distinct progenitor cells, and heparan sulfate modulates FGF signaling during early heart development. Proper expression of Ext1 is required for cardiogenesis, heparan sulfate is required for heart development) [Zhang 2015]
Localisation in Mus musculus: microsome [Lidholt 1994]; endoplasmic reticulum membrane (Ext1 and Ext2 are type II transmembrane glycoproteins) [Wang 2013]
Source tissue in Mus musculus: mastocytoma cell [Lidholt 1994]; fibroblast [Nadanaka 2008b]; T cells and B cells [Garner 2008]; embryonic fibroblast (Sv40 embryonic cell line) [Osterholm 2009]; heart (high level of EXT2 in EXT2-overexpressing mice) [Presto 2008]; kidney extract is devoid of EXT2 in EXT2-overexpressing mice [Presto 2008]; osteosarcoma cell (FBJ, highly metastatic mouse osteosarcoma FBJ-LL cells and the poorly metastatic FBJ-S1 cells are produced from a FBJ virus-induced osteosarcoma) [Wang 2013]; C3H10T1/2 cell [Huegel 2013]; mesenchymal cell [Huegel 2013]; arteriole [Mooij 2014]; artery [Mooij 2014]; endothelium [Mooij 2014]; embryo [Zhang 2015]; heart [Zhang 2015]; mesoderm [Zhang 2015]; neural crest cell [Zhang 2015]; pharynx [Zhang 2015]
Post-translational modification in Mus musculus: glycoprotein (Ext1 and Ext2 are type II transmembrane glycoproteins) [Wang 2013]
Variants in Mus musculus: generation of Ext1+/- mice, endothelial glycocalyx and maximal arteriolar dilatation are significantly altered in Ext1+/- mice compared to wild-type littermates [Mooij 2014]; generation of EXT1 knockout mice [Zhang 2015]
Cloning in Mus musculus: full-length Ext1 cDNA cloned into the pBudCE4.1 vector and transfected into Ext1Gt/Gt fibroblasts [Osterholm 2009]; EXT1 and EXT2 cDNA, alone or in combination, cloned into the pBudCE4.1 vector, which contains two multiple cloning sites for simultaneous expression of two proteins. EXT1 cloned into the multiple cloning sites with the cytomegalovirus (CMV) immediate-early promotor and EXT2 into the multiple cloning sites with the human elongation factor 1alpha promotor. Constructs transfected into HEK-293 cells stably expressing NDST1 from the pCDNA3 vector. Mutated EXT2 cDNA cloned into the pBudCE4.1 vector and transfected into HEK-93 cells overexpressing NDST1. EXT2 cDNA inserted into the pCAGGS expression vector under the control of the CMV immediate-early enhancer and the chicken beta-actin promoter (CAG) for constitutively high tissue expression from fertilized eggs and early embryonic stage through adulthood. The cDNA construct cloned into the unique EcoR1 site between the CAG promoter and the rabbit beta-globin sequence. Vector linearized with BamH1 and SalI and injected into mice B6CBAF1 oocytes [Presto 2008]; gene EXT1, creation of loxP-modified Ext1 allele and establishment of the Ext1 floxed mouse line (Ext1flox/flox), expression of the enzyme in Gdf-5-Cre transgenic mice, semiquantitative real-time PCR enzyme expression analysis [Huegel 2013]; gene EXT1, real-time quantitative PCR enzyme expression analysis [Zhang 2015]
Names used in Mus musculus: EXT1 [Nadanaka 2008b, Garner 2008, Osterholm 2009, Presto 2008, Wang 2013, Huegel 2013, Zhang 2015]; glucuronic acid/N-acetylglucosamine co-polymerase-1 [Garner 2008]; EXT2 [Presto 2008, Wang 2013]; Exostosin1 [Wang 2013]; Exostosin2 [Wang 2013]; exostosin-1 [Huegel 2013, Mooij 2014, Zhang 2015]

Protein in Drosophila melanogaster: enzymes ttv and sotv [Han 2005]; enzyme sotv, homologue of mammalian EXT2 [Bornemann 2004]; studied in [Dasgupta 2007]; ttv (Q9V730), sotv (Q9Y169) [Nadanaka 2008a]; ttv (Q9V730), sotv (Q9Y169) (ttv (Q9V730): gene EXT1; sotv (Q9Y169): gene ext2) [Chang 2013]
Substrates and products in Drosophila melanogaster: UDP-alpha-D-glucuronate + N-acetyl-alpha-D-glucosaminyl-(1-4)-beta-D-glucuronosyl-proteoglycan -> UDP + beta-glucuronosyl-(1-4)-N-acetyl-alpha-D-glucosaminyl-(1-4)-beta-D-glucuronosyl-proteoglycan [Dasgupta 2007, Nadanaka 2008a]
Function in Drosophila melanogaster: malfunction (mutations in the tumor suppressor genes EXT1 and EXT2 disturb heparan sulfate proteoglycan biosynthesis and cause multiple osteochondroma. A reduction in Rti shifts the steady-state distribution of EXTs to the trans-Golgi. These accumulated EXTs tend to be degraded and their re-entrance towards the route for polymerizing GAG chains is disengaged. Conversely, EXTs are mislocalized towards the transitional endoplasmic reticulum/cis-Golgi when Rti is overexpressed. Both loss of function and overexpression of rti result in incomplete heparan sulfate proteoglycans and perturb Hedgehog signaling) [Chang 2013]; physiological function (exostosin (EXT) genes encode glycosyltransferases required for glycosaminoglycan chain polymerization in the biosynthesis of heparan sulfate proteoglycans. Synthesis of heparan sulfate proteoglycans requires sequential enzymatic modifications of glycoproteins in the Golgi. Drosophila Golgi phosphoprotein 3, GOLPH3 or rotini, Rti, regulates the biosynthesis of heparan sulfate proteoglycans by modulating the retrograde trafficking of exostosins. Rti regulates the stability of EXTs. Proper function of EXTs depends not only on their enzymatic activities but also on their sub-compartmental distributions) [Chang 2013]
Localisation in Drosophila melanogaster: endoplasmic reticulum (identical localization of sotv and ttv) [Han 2005]; Golgi apparatus (identical localization of sotv and ttv) [Han 2005]; endoplasmic reticulum [Dasgupta 2007]; Golgi apparatus [Dasgupta 2007]; Golgi apparatus (EXT isozymes are localized mainly in the cis- and middle-Golgi stacks. Rotini, Rti, mediates the retrograde transport of EXT enzymes within the Golgi complex. Rotini regulates the sub-compartmental distribution of EXTs in the Golgi) [Chang 2013]
Variants in Drosophila melanogaster: enzyme null mutants, defects in Hedgehog and Decapentaplegic signalling, abnormal distribution of Wingless morphogen [Han 2005]; enzyme null mutant, dramatically reduced levels of heparan sulfate, impaired Hedgehog, Wingless and Decapentaplegic signalling, alterations in chondroitin sulfate composition and levels [Bornemann 2004]
Subunits in Drosophila melanogaster: formation of heterooligomers of ttv and sotv, co-immunoprecipitation experiments [Han 2005]
Stability in Drosophila melanogaster: Rti regulates the stability of EXT isozymes [Chang 2013]
Cloning in Drosophila melanogaster: expressed in HEK-293 cells [Dasgupta 2007]; gene EXT1, recombinant expression of Myc-DKK-tagged enzyme in S2 cells, interaction analysis with GOLPH3 via yeast two-hybrid assay [Chang 2013]; gene EXT2, recombinant expression of Myc-DKK-tagged enzyme in S2 cells, interaction analysis with GOLPH3 via yeast two-hybrid assay [Chang 2013]
Names used in Drosophila melanogaster: sister of tout-velu (c.f. EC 2.4.1.224) [Han 2005]; sotv (c.f. EC 2.4.1.224) [Han 2005]; tout-velu (c.f. EC 2.4.1.224) [Han 2005]; ttv (c.f. EC 2.4.1.224) [Han 2005]; sister of tout velu [Bornemann 2004]; sotv [Bornemann 2004]; tout velu [Dasgupta 2007]; ttv [Dasgupta 2007]; exostosin-1 (isozyme) [Nadanaka 2008a]; exostosin-2 (isozyme) [Nadanaka 2008a]; extosin [Chang 2013]

References:
[Lidholt 1994] Lidholt, K.; Fjelstad, M.; Jann, K.; Lindahl, U. Biosynthesis of heparin. XXV. Substrate specificities of glucosyltransferases involved in formation of heparin precursor and E. coli K5 capsular polysaccharides (1994), Carbohydr. Res., 255, 87-101.
[Han 2005] Han, C.; Belenkaya, T.Y.; Khodoun, M.; Tauchi, M.; Lin, X.; Lin, X. Distinct and collaborative roles of Drosophila EXT family proteins in morphopgen signalling and gradient formation (2005), Development, 131, 1563-1575.
[Bornemann 2004] Bornemann, D.J.; Duncan, J.E.; Staatz, W.; Selleck, S.; Warrior, R. Abrogation of heparan sulfate synthesis in Drosophila disrupts the Wingless, Hedgehog and Decapentaplegic signaling pathways (2004), Development, 131, 1927-198.
[Wuyts 2000] Wuyts, W.; van Hul, W. Molecular basis of multiple exostoses: mutations in the EXT1 and EXT2 genes (2000), Hum. Mutat., 15, 220-227.
[Busse 2003] Busse, M.; Kusche-Gullberg, M. In vitro polymerization of heparan sulfate backbone by the EXT proteins (2003), J. Biol. Chem., 278, 41333-41337.
[McCormick 2000] McCormick, C.; Duncan, G.; Goutsos, K.T.; Tufaro, F. The putative tumor suppressors EXT1 and EXT2 form a stable complex that accumulates in the Golgi apparatus and catalyzes the synthesis of heapran sulfate (2000), Proc. Natl. Acad. Sci. USA, 97, 668-673.
[Hecht 2005] Hecht, J.T.; Hayes, E.; Haynes, R.; Cole, W.G.; Long, R.J.; Farach-Carson, M.C.; Carson, D.D. Differentiation-induced loss of heparan sulfate in human exostosis derived chondrocytes (2005), Differentiation, 73, 212-221.
[Dasgupta 2007] Dasgupta, U.; Dixit, B.L.; Rusch, M.; Selleck, S.; The, I. Functional conservation of the human EXT1 tumor suppressor gene and its Drosophila homolog tout velu (2007), Dev. Genes Evol., 217, 555-561.
[Roberts 2008] Roberts, I.S.; Gleadle, J.M. Familial nephropathy and multiple exostoses with exostosin-1 (EXT1) gene mutation (2008), J. Am. Soc. Nephrol., 19, 450-453.
[Nadanaka 2008a] Nadanaka, S.; Kitagawa, H. Heparan sulphate biosynthesis and disease (2008), J. Biochem., 144, 7-14.
[Busse 2007] Busse, M.; Feta, A.; Presto, J.; Wilen, M.; Gronning, M.; Kjellen, L.; Kusche-Gullberg, M. Contribution of EXT1, EXT2, and EXTL3 to heparan sulfate chain elongation (2007), J. Biol. Chem., 282, 32802-32810.
[Nadanaka 2008b] Nadanaka, S.; Ishida, M.; Ikegami, M.; Kitagawa, H. Chondroitin 4-O-sulfotransferase-1 modulates Wnt-3a signaling through control of E disaccharide expression of chondroitin sulfate (2008), J. Biol. Chem., 283, 27333-27343.
[Hameetman 2007] Hameetman, L.; David, G.; Yavas, A.; White, S.J.; Taminiau, A.H.; Cleton-Jansen, A.; Hogendoom, P.C.; Bovee, J.V. Decreased EXT expression and intracellular accumulation of heparan sulphate proteoglycan in osteochondromas and peripheral chondrosarcomas (2007), J. Pathol., 211, 399-409.
[Garner 2008] Garner, O.B.; Yamaguchi, Y.; Esko, J.D.; Videm, V. Small changes in lymphocyte development and activation in mice through tissue-specific alteration of heparan sulphate (2008), Immunology, 125, 420-429.
[Osterholm 2009] Osterholm, C.; Barczyk, M.M.; Busse, M.; Gronning, M.; Reed, R.K.; Kusche-Gullberg, M. Mutation in the heparan sulfate biosynthesis enzyme EXT1 influences growth factor signaling and fibroblast interactions with the extracellular matrix (2009), J. Biol. Chem., 284, 34935-34943.
[Presto 2008] Presto, J.; Thuveson, M.; Carlsson, P.; Busse, M.; Wilen, M.; Eriksson, I.; Kusche-Gullberg, M.; Kjellen, L. Heparan sulfate biosynthesis enzymes EXT1 and EXT2 affect NDST1 expression and heparan sulfate sulfation (2008), Proc. Natl. Acad. Sci. USA, 105, 4751-4756.
[Wang 2013] Wang, Y.; Yang, X.; Yamagata, S.; Yamagata, T.; Sato, T. Involvement of Ext1 and heparanase in migration of mouse FBJ osteosarcoma cells (2013), Mol. Cell. Biochem., 373, 63-72.
[Huegel 2013] Huegel, J.; Mundy, C.; Sgariglia, F.; Nygren, P.; Billings, P.C.; Yamaguchi, Y.; Koyama, E.; Pacifici, M. Perichondrium phenotype and border function are regulated by Ext1 and heparan sulfate in developing long bones: a mechanism likely deranged in hereditary multiple exostoses (2013), Dev. Biol., 377, 100-112.
[Chang 2013] Chang, W.L.; Chang, C.W.; Chang, Y.Y.; Sung, H.H.; Lin, M.D.; Chang, S.C.; Chen, C.H.; Huang, C.W.; Tung, K.S.; Chou, T.B. The Drosophila GOLPH3 homolog regulates the biosynthesis of heparan sulfate proteoglycans by modulating the retrograde trafficking of exostosins (2013), Development, 140, 2798-2807.
[Mooij 2014] Mooij, H.L.; Cabrales, P.; Bernelot Moens, S.J.; Xu, D.; Udayappan, S.D.; Tsai, A.G.; van der Sande, M.A.; de Groot, E.; Intaglietta, M.; Kastelein, J.J.; Dallinga-Thie, G.M.; Esko, J.D.; Stroes, E.S.; Nieuwdorp, M. Loss of function in heparan sulfate elongation genes EXT1 and EXT 2 results in improved nitric oxide bioavailability and endothelial function (2014), J. Am. Heart Assoc., 3, e001274.
[Farhan 2015] Farhan, S.M.; Wang, J.; Robinson, J.F.; Prasad, A.N.; Rupar, C.A.; Siu, V.M.; Siu, V.M.; Hegele, R.A. Old gene, new phenotype: mutations in heparan sulfate synthesis enzyme, EXT2 leads to seizure and developmental disorder, no exostoses (2015), J. Med. Genet., 52, 666-675.
[Zhang 2015] Zhang, R.; Cao, P.; Yang, Z.; Wang, Z.; Wu, J.L.; Chen, Y.; Pan, Y. Heparan sulfate biosynthesis enzyme, Ext1, contributes to outflow tract development of mouse heart via modulation of FGF signaling (2015), PLoS ONE, 10, e0136518.
[Sembajwe 2018] Sembajwe, L.; Katta, K.; Gronning, M.; Kusche-Gullberg, M. The exostosin family of glycosyltransferases MRNA expression profiles and heparan sulphate structure in human breast carcinoma cell lines (2018), Biosci. Rep., 38, 1-12 .
[Kero 2018] Kero, D.; Bilandzija, T.; Arapovic, L.; Vukojevic, K.; Saraga-Babic, M. Syndecans and enzymes involved in heparan sulfate biosynthesis and degradation are differentially expressed during human dontogenesis (2018), Front. Physiol., 9, 732 .
[Ushakov 2017] Ushakov, V.; Tsidulko, A.; De La Bourdonnaye, G.; Kazanskaya, G.; Volkov, A.; Kiselev, R.; Kobozev, V.; Kostromskaya, D.; Gaytan, A.; Krivoshapkin, A.; Aidagulova, S.; Grigorieva, E. Heparan sulfate biosynthetic system is inhibited in human glioma due to EXT1/2 and HS6ST1/2 down-regulation (2017), Int. J. Mol. Sci., 18, 2301 .
[Wang 2019] Wang, X.; Cornelis, F.M.F.; Lories, R.J.; Monteagudo, S. Exostosin-1 enhances canonical Wnt signaling activity during chondrogenic differentiation (2019), Osteoarthritis Cartilage, 27, 1702-1710 .